Ortholog: metabotropic glutamate receptor 3
KEGG ortholog K04606
Symbol: GRM3

Pathways
Phospholipase D signaling pathway (map04072)
Neuroactive ligand-receptor interaction (map04080)
Neuroactive ligand signaling (map04082)
Glutamatergic synapse (map04724)
Cocaine addiction (map05030)

Functional classification
KEGG Orthology (KO) > Brite Hierarchies > Protein families: signaling and cellular processes > G protein-coupled receptors
G protein-coupled receptors > Metabotropic glutamate receptor family > Glutamate (metabotropic)

Genes in model organisms
Homo sapiens (human): GRM3
Mus musculus (house mouse): Grm3
Drosophila melanogaster (fruit fly): mGluR
Rattus norvegicus (rat): Grm3
Danio rerio (zebrafish): grm3

Cross-references
GO: 0001641

References
Makoff A et al. Molecular characterization and localization of human metabotropic glutamate receptor type 3. Brain Res Mol Brain Res 40:55-63 (1996) PMID:8840013
Pin JP et al. Evolution, structure, and activation mechanism of family 3/C G-protein-coupled receptors. Pharmacol Ther 98:325-54 (2003) doi:10.1016/S0163-7258(03)00038-X
